# AT2G23950
Organism: Arabidopsis thaliana

Ligands in cell-cell communication lists:
CLE10 (CLAVATA3/ESR (CLE)-related protein 10): listed by PlantPhoneDB; from literature
CLE11 (CLAVATA3/ESR (CLE)-related protein 11): listed by PlantPhoneDB; from literature
CLE13 (CLAVATA3/ESR (CLE)-related protein 13): listed by PlantPhoneDB; from literature
CLE14 (CLAVATA3/ESR (CLE)-related protein 14): listed by PlantPhoneDB; from literature
CLE18 (CLAVATA3/ESR (CLE)-related protein 18): listed by PlantPhoneDB; from literature
CLE20 (CLAVATA3/ESR (CLE)-related protein 20): listed by PlantPhoneDB; from literature
CLE21 (CLAVATA3/ESR (CLE)-related protein 21): listed by PlantPhoneDB; from literature
CLE25 (CLAVATA3/ESR (CLE)-related protein 25): listed by PlantPhoneDB; from literature
CLE26 (CLAVATA3/ESR (CLE)-related protein 26): listed by PlantPhoneDB; from literature
CLE3 (CLAVATA3/ESR (CLE)-related protein 3): listed by PlantPhoneDB; from literature
CLE40 (CLAVATA3/ESR (CLE)-related protein 40): listed by PlantPhoneDB; from literature
CLE41 (CLAVATA3/ESR (CLE)-related protein 41): listed by PlantPhoneDB; from literature
CLE44 (CLAVATA3/ESR (CLE)-related protein 44): listed by PlantPhoneDB; from literature
CLE45 (CLAVATA3/ESR (CLE)-related protein 45): listed by PlantPhoneDB; from literature
CLE8 (CLAVATA3/ESR (CLE)-related protein 8): listed by PlantPhoneDB; from literature
CLE9 (CLAVATA3/ESR (CLE)-related protein 9): listed by PlantPhoneDB; from literature